A biochemical reaction

Equation:
trans,trans-Farnesyl diphosphate <=> (-)-Germacrene D + Diphosphate

Compounds:
* Diphosphate (C00013, H4P2O7)
* trans,trans-Farnesyl diphosphate (C00448, C15H28O7P2)
* (-)-Germacrene D (C16142, C15H24)

Substrate-product pairs:
* trans,trans-Farnesyl diphosphate / (-)-Germacrene D (RC02425)

Pathways:
* Sesquiterpenoid and triterpenoid biosynthesis (map00909)

Name of this reaction: 2-trans,6-trans-farnesyl-diphosphate diphosphate-lyase [(-)-germacrene D-forming]
KEGG reaction R07648

Enzymes:
* (-)-germacrene D synthase (EC 4.2.3.75)

Orthologs:
* germacradienol/geosmin synthase (cyc2, K10187)
* (-)-germacrene D synthase (GERD, K15803)

Cross-references:
* RHEA: 12019
